Pathway figure: MM patient 3 profile schematic
Paper: Personalization of cancer treatment using predictive simulation. Nicole A Doudican, et al. J Transl Med. 2015;13:43. PMC4320499, Figure 6
Automatic matches of the figure's words to Homo sapiens gene names (unchecked): CUL1, CASP3, CDKN1A, PMAIP1, NOTCH1, BAG3, BCL3, MAP4K2, RCE1, MAP3K11, CTNNB1, KRAS, MAP3K1, MAP3K12, CAV1, TSC2, TSC1, CDH1, RHEB, MAPK14, AIP, MAPK8, CCND1, PPARA, SP1, RBPJ, HIF1A, BCL2, MCL1, BCL2L1, CDK2, CDK4

Caption: MM patient 3 profile schematic. The key signaling pathways and crosstalk relevant for MM patient 3 are presented. This profile contained multiple aberrations, including a chromosome 11:14 translocation. The profile exhibited a CUL1 deletion and increased CTNNB1; the patient was clinically resistant to bortezomib. The profile also contained an amplification of RHEB1, implicating activation of the mTOR pathway. The PI3K/mTOR inhibitor BEZ235 in combination with bortezomib was predicted to be effective in this patient.
